Nr2f6 (nuclear receptor subfamily 2, group F, member 6)
Mus musculus, TRRUST v2

Content: regulatory links found by sentence-based text mining and checked by hand

Repressed targets (2):
- Ren1 (renin 1 structural): PMID 22278040
- Il17a (interleukin 17A): PMID 18701084

Targets, direction not stated (1):
- Oxt (oxytocin): PMID 9343308
